prolyl-4-hydroxyproline
Sus scrofa, Comparative Toxicogenomics Database, MeSH C533879

Effects on cell and tissue processes:
- [deoxynivalenol affects regulation of cellular metabolic process] which results in decreased abundance of prolyl-4-hydroxyproline, in Intestinal Mucosa, Cell Line (PMID 35307453)
